EC 4.2.1.154: tetracenomycin F2 cyclase (BRENDA)
Reaction: tetracenomycin F2 = tetracenomycin F1 + H2O
Class: Lyases > Carbon-oxygen lyases > Hydro-lyases
Synonyms: Tcm F2 cyclase, tcmI, TcmI cyclase
BRENDA pathways: elloramycin biosynthesis
KEGG pathways: Biosynthesis of secondary metabolites; Biosynthesis of type II polyketide products
MetaCyc pathways: elloramycin biosynthesis; tetracenomycin C biosynthesis

Protein:
- Streptomyces glaucescens, Streptomyces glaucescens WMH1068 [Summers 1993, Shen 1993]
- tcmI (P39890); Streptomyces glaucescens [Thompson 2004]

Natural substrates and products:
- tetracenomycin F2 -> tetracenomycin F1 + H2O; Streptomyces glaucescens [Summers 1993, Thompson 2004]
- tetracenomycin F2 -> tetracenomycin F1 + H2O (at pH 8.0 or higher, the enzyme catalyzes the cyclization of tetracenomycin F2 to tetracenomycin F1, while below pH 6.5, the enzyme catalyzes the cyclization of tetracenomycin F2 to 9-decarboxy-tetracenomycin F1); Streptomyces glaucescens, Streptomyces glaucescens WMH1068 [Shen 1993]

KM:
- 0.121 mM for tetracenomycin F2 (at pH 8.0 and 30°C); Streptomyces glaucescens [Shen 1993]
- 0.155 mM for tetracenomycin F2 (wild type enzyme, at 30°C in 0.1 M Tris-HCl, pH 7.5); Streptomyces glaucescens [Thompson 2004]
- 0.191 mM for tetracenomycin F2 (mutant enzyme H51Q, at 30°C in 0.1 M Tris-HCl, pH 7.5); Streptomyces glaucescens [Thompson 2004]
- 0.203 mM for tetracenomycin F2 (mutant enzyme H26Q, at 30°C in 0.1 M Tris-HCl, pH 7.5); Streptomyces glaucescens [Thompson 2004]
- 0.732 mM for tetracenomycin F2 (mutant enzyme H26A, at 30°C in 0.1 M Tris-HCl, pH 7.5); Streptomyces glaucescens [Thompson 2004]
- 0.816 mM for tetracenomycin F2 (mutant enzyme R40K, at 30°C in 0.1 M Tris-HCl, pH 7.5); Streptomyces glaucescens [Thompson 2004]
- 0.892 mM for tetracenomycin F2 (mutant enzyme H51A, at 30°C in 0.1 M Tris-HCl, pH 7.5); Streptomyces glaucescens [Thompson 2004]
- 1.05 mM for tetracenomycin F2 (mutant enzymeD27N, at 30°C in 0.1 M Tris-HCl, pH 7.5); Streptomyces glaucescens [Thompson 2004]
- 1.2 mM for tetracenomycin F2 (mutant enzyme R40G, at 30°C in 0.1 M Tris-HCl, pH 7.5); Streptomyces glaucescens [Thompson 2004]

kcat:
- 0.0146 s-1 for tetracenomycin F2 (mutant enzyme R40G, at 30°C in 0.1 M Tris-HCl, pH 7.5); Streptomyces glaucescens [Thompson 2004]
- 0.0192 s-1 for tetracenomycin F2 (mutant enzyme H26A, at 30°C in 0.1 M Tris-HCl, pH 7.5); Streptomyces glaucescens [Thompson 2004]
- 0.0198 s-1 for tetracenomycin F2 (mutant enzymeD27N, at 30°C in 0.1 M Tris-HCl, pH 7.5); Streptomyces glaucescens [Thompson 2004]
- 0.0219 s-1 for tetracenomycin F2 (mutant enzyme H51A, at 30°C in 0.1 M Tris-HCl, pH 7.5); Streptomyces glaucescens [Thompson 2004]
- 0.025 s-1 for tetracenomycin F2 (mutant enzyme R40K, at 30°C in 0.1 M Tris-HCl, pH 7.5); Streptomyces glaucescens [Thompson 2004]
- 0.131 s-1 for tetracenomycin F2 (mutant enzyme H26Q, at 30°C in 0.1 M Tris-HCl, pH 7.5); Streptomyces glaucescens [Thompson 2004]
- 0.136 s-1 for tetracenomycin F2 (mutant enzyme H51Q, at 30°C in 0.1 M Tris-HCl, pH 7.5); Streptomyces glaucescens [Thompson 2004]
- 0.142 s-1 for tetracenomycin F2 (wild type enzyme, at 30°C in 0.1 M Tris-HCl, pH 7.5); Streptomyces glaucescens [Thompson 2004]

kcat/KM:
- 0.0121 mM-1 s-1 for tetracenomycin F2 (mutant enzyme R40G, at 30°C in 0.1 M Tris-HCl, pH 7.5); Streptomyces glaucescens [Thompson 2004]
- 0.0188 mM-1 s-1 for tetracenomycin F2 (mutant enzymeD27N, at 30°C in 0.1 M Tris-HCl, pH 7.5); Streptomyces glaucescens [Thompson 2004]
- 0.0245 mM-1 s-1 for tetracenomycin F2 (mutant enzyme H51A, at 30°C in 0.1 M Tris-HCl, pH 7.5); Streptomyces glaucescens [Thompson 2004]
- 0.0262 mM-1 s-1 for tetracenomycin F2 (mutant enzyme H26A, at 30°C in 0.1 M Tris-HCl, pH 7.5); Streptomyces glaucescens [Thompson 2004]
- 0.0306 mM-1 s-1 for tetracenomycin F2 (mutant enzyme R40K, at 30°C in 0.1 M Tris-HCl, pH 7.5); Streptomyces glaucescens [Thompson 2004]
- 0.645 mM-1 s-1 for tetracenomycin F2 (mutant enzyme H26Q, at 30°C in 0.1 M Tris-HCl, pH 7.5); Streptomyces glaucescens [Thompson 2004]
- 0.712 mM-1 s-1 for tetracenomycin F2 (mutant enzyme H51Q, at 30°C in 0.1 M Tris-HCl, pH 7.5); Streptomyces glaucescens [Thompson 2004]
- 0.916 mM-1 s-1 for tetracenomycin F2 (wild type enzyme, at 30°C in 0.1 M Tris-HCl, pH 7.5); Streptomyces glaucescens [Thompson 2004]

Specific activity:
- 0.000571 µmol/min/mg (cell-free extract, at pH 8.0 and 30°C); Streptomyces glaucescens [Shen 1993]
- 0.309 µmol/min/mg (after 541fold purification, at pH 8.0 and 30°C); Streptomyces glaucescens [Shen 1993]

Variants:
- D27N (the mutant shows 14% activity compared to the wild type enzyme); Streptomyces glaucescens [Thompson 2004]
- H26A (the mutant shows 15% activity compared to the wild type enzyme); Streptomyces glaucescens [Thompson 2004]
- H26Q (the mutant shows 91% activity compared to the wild type enzyme); Streptomyces glaucescens [Thompson 2004]
- H51A (the mutant shows 16% activity compared to the wild type enzyme); Streptomyces glaucescens [Thompson 2004]
- H51Q (the mutant shows 96% activity compared to the wild type enzyme); Streptomyces glaucescens [Thompson 2004]
- R40G (the mutant shows 10% activity compared to the wild type enzyme); Streptomyces glaucescens [Thompson 2004]
- R40K (the mutant shows 16% activity compared to the wild type enzyme); Streptomyces glaucescens [Thompson 2004]

Subunits:
- dimer; Streptomyces glaucescens [Thompson 2004]
- homotrimer (3 * 12500, SDS-PAGE); Streptomyces glaucescens [Shen 1993]
- homotrimer (3 * 12728, calculated from amino acid sequence); Streptomyces glaucescens [Shen 1993]

Molecular weight:
- 12500 Da (3 * 12500, SDS-PAGE); Streptomyces glaucescens [Shen 1993]
- 12728 Da (3 * 12728, calculated from amino acid sequence); Streptomyces glaucescens [Shen 1993]
- 37500 Da (gel filtration); Streptomyces glaucescens [Shen 1993]

pH range:
- 5-8.5; Streptomyces glaucescens [Shen 1993]

Crystal structure:
- macroseeding method, using 1.4 M (NH4)2SO4, 50 mM HEPES, pH 7.5; Streptomyces glaucescens [Thompson 2004]

Cloning:
- expressed in Escherichia coli BL21(DE3) cells; Streptomyces glaucescens [Thompson 2004]

Purification:
- ammonium sulfate precipitation, Mono Q column chromatography, phenyl-Superose gel filtration, Superose 6 gel filtration, and Sephacryl S-200 gel filtration; Streptomyces glaucescens [Shen 1993]
- Q-Sepharose column chromatography, phenyl-Sepharose column chromatography, and MonoQ column chromatography; Streptomyces glaucescens [Thompson 2004]

Names used:
- Tcm F2 cyclase; Streptomyces glaucescens [Shen 1993]
- tcmI; Streptomyces glaucescens [Summers 1993, Shen 1993, Thompson 2004]
- TcmI cyclase; Streptomyces glaucescens [Summers 1993]

References:
[Summers 1993] Summers, R.G.; Wendt-Pienkowski, E.; Motamedi, H.; Hutchinson, C.R. The tcmVI region of the tetracenomycin C biosynthetic gene cluster of Streptomyces glaucescens encodes the tetracenomycin F1 monooxygenase, tetracenomycin F2 cyclase, and, most likely, a second cyclase (1993), J. Bacteriol., 175, 7571-7580.
[Shen 1993] Shen, B.; Hutchinson, C.R. Tetracenomycin F2 cyclase: intramolecular aldol condensation in the biosynthesis of tetracenomycin C in Streptomyces glaucescens (1993), Biochemistry, 32, 11149-11154.
[Thompson 2004] Thompson, T.B.; Katayama, K.; Watanabe, K.; Hutchinson, C.R.; Rayment, I. Structural and functional analysis of tetracenomycin F2 cyclase from Streptomyces glaucescens. A type II polyketide cyclase (2004), J. Biol. Chem., 279, 37956-37963.